Reaction: a monoglyceride (MNXM162272) + H2O (WATER) = Carboxylates (MNXM496984) + glycerol (MNXM89612)
Not balanced or not checked.
Compounds:
- a monoglyceride (MNXM162272; metacycM:Monoacylglycerols)
- H2O (WATER; mnx:WATER), H2O, charge 0, SMILES [H]O[H]
- Carboxylates (MNXM496984; seedM:cpd26675), CHO2*, charge 0, SMILES [*]C(=O)O[H]
- glycerol (MNXM89612; chebi:17754), C3H8O3, charge 0, SMILES OCC(O)CO

The same reaction in each source database:
- ModelSEED: H2O + Monoacylglycerols = Glycerol + Carboxylates

Names: hormone-sensitive lipase; HSL; RXN-7952.c; diacylglycerol acylhydrolase
EC numbers: 3.1.1.79 (hormone-sensitive lipase)
Source identifiers: ModelSEED rxn24527
MetaNetX MNXR177040
